Reaction: Acetyl-CoA + Met-Glu-Glu-Glu-peptide <-> H+ + Coenzyme A + N-Acetyl-Met-Glu-Glu-Glu-peptide (SABIO-RK)

Drosophila melanogaster: Acyltransferases (EC 2.3.1), Naa80 (Q59DX8). Source: Structural determinants and cellular environment define processed actin as the sole substrate of the N-terminal acetyltransferase NAA80 (PMID 29581307).
  Acetyl-CoA + Met-Glu-Glu-Glu-peptide => H+ + N-Acetyl-Met-Glu-Glu-Glu-peptide + Coenzyme A; recombinant; 37 °C; kcat/Km(Met-Glu-Glu-Glu-peptide) 56 ± 5.167 M^-1 s^-1, concentration(unknown compound) 1e-06 M, concentration(Acetyl-CoA) 0.0003 M, concentration(Met-Glu-Glu-Glu-peptide) 0.000125 to 0.002 M, kcat 0.0575 ± 0.01717 s^-1, Km(Met-Glu-Glu-Glu-peptide) 0.00103 ± 8e-05 M